The Lipoprotein E (LPOE) Family (TC 9.B.458)
============================================

Transporter Classification Database family. Class 9: Incompletely Characterized Transport Systems; subclass 9.B: Putative transport proteins.

The Lipoprotein E (LPOE) Family APOE is an apolipoprotein, a protein associating with lipid particles, that mainly functions in lipoprotein-mediated lipid transport between organs via the plasma and interstitial fluids (Krimbou et al. 2004). It is a core component of plasma lipoproteins and is involved in their production, conversion and clearance, and influences amyloid-beta (Abeta) clearance despite minimal apoE/Abeta association under physiological conditions (Verghese et al. 2013). APOE is also involved in two steps of reverse cholesterol transport, the HDLs-mediated transport of cholesterol from peripheral tissues to the liver, and it thereby plays an important role in cholesterol homeostasis.